Cbfb (MGI:MGI:99851)
Organism: Mus musculus
Type: Gene Ontology causal activity model

Annotated activities:
- Cbfb acts causally upstream of or within cell maturation (occurs in skeleton; results in maturation of chondrocyte) [PMID 12434156]
- Cbfb acts causally upstream of or within osteoblast differentiation (occurs in skeleton; results in acquisition of features of osteoblast) [PMID 12434156]
- Cbfb acts causally upstream of or within definitive hemopoiesis (occurs in liver) [PMID 9159135]
- Cbfb acts causally upstream of or within ossification [PMID 12434155]
- Cbfb acts causally upstream of or within lymphocyte differentiation (occurs in spleen) [PMID 12434155]
- Cbfb acts causally upstream of or within positive regulation of transcription by RNA polymerase II [PMID 12434156]
- Cbfb acts causally upstream of or within myeloid cell differentiation (occurs in spleen) [PMID 12434155]
Other statements:
- Cbfb (located in nucleus) [PMID 12434156]
- Cbfb (part of protein-containing complex) [PMID 8497254]